voxelotor
Type: synthetic organic, approved drug

Targets:
1. CYP2C8 [CYP2C8] (inhibitor, inhibition; pIC50 5.1; human; PMID 28337324)
2. CYP2C9 [CYP2C9] (inhibitor, inhibition; pIC50 5.1; human; PMID 28337324)
3. CYP3A4 [CYP3A4] (inhibitor, inhibition; pIC50 4.9; human; PMID 28337324)